# G6PC deficiency
KEGG variant 2538v1, Homo sapiens
Type: Loss of function
Gene: G6PC1  glucose-6-phosphatase catalytic subunit 1 isoform 1

Variations
- mutations; OmimVar: 613742

Networks
- Glycogen metabolism (nt06017)

Diseases
- Glycogen storage disease type I (H01939)

References
- Akanuma J et al. Glycogen storage disease type Ia: molecular diagnosis of 51 Japanese patients and characterization of splicing mutations by analysis of ectopically transcribed mRNA from lymphoblastoid cells.
